Organism: Rhizobium meliloti (strain 1021) (Ensifer meliloti) (Sinorhizobium meliloti)

Sub-pathway: N-acetyl-alpha-D-glucosamine 1-phosphate from alpha-D-glucosamine 6-phosphate (route II)
Step 2 of 2: Bifunctional protein GlmU, gene glmU (R01657), UniProt Q92PS3, EC 2.7.7.23, 2.3.1.157
  alpha-D-glucosamine 1-phosphate + acetyl-CoA = N-acetyl-alpha-D-glucosamine 1-phosphate + CoA + H(+) [RHEA:13725]
  N-acetyl-alpha-D-glucosamine 1-phosphate + UTP + H(+) = UDP-N-acetyl-alpha-D-glucosamine + diphosphate [RHEA:13509]
  Cofactors: Mg(2+)
  Location: Cytoplasm
  Evidence for the pathway: by sequence model

Sub-pathway: UDP-N-acetyl-alpha-D-glucosamine from N-acetyl-alpha-D-glucosamine 1-phosphate
Step 1 of 1: Bifunctional protein GlmU, gene glmU (R01657), UniProt Q92PS3, EC 2.7.7.23, 2.3.1.157
  alpha-D-glucosamine 1-phosphate + acetyl-CoA = N-acetyl-alpha-D-glucosamine 1-phosphate + CoA + H(+) [RHEA:13725]
  N-acetyl-alpha-D-glucosamine 1-phosphate + UTP + H(+) = UDP-N-acetyl-alpha-D-glucosamine + diphosphate [RHEA:13509]
  Cofactors: Mg(2+)
  Location: Cytoplasm
  Evidence for the pathway: by sequence model

Pathway: UDP-N-acetyl-alpha-D-glucosamine biosynthesis (nucleotide-sugar biosynthesis) in Rhizobium meliloti (strain 1021) (Ensifer meliloti) (Sinorhizobium meliloti).
